CD1E (Homo sapiens): relations recorded in Comparative Toxicogenomics Database

CD1E is affected by N(alpha)-methyl-L-tryptophan [PMID 31054353]; S-(1,2-dichlorovinyl)-L-cysteine [PMID 35811015]; lipopolysaccharide [PMID 35811015]; nickel atom [PMID 25583101]; ozone [PMID 26035830]; valproic acid [PMID 29154799].